# phosphoglycerate mutase (2,3-bisphosphoglycerate-dependent phosphoglycerate mutase, gpmA, UniProt P62707)

Organism: Escherichia coli K-12
Copies in the complex: 2

## Reactions catalysed
3-Phosphoglyceric acid => 2-Phospho-D-glyceric acid